Regulon: L21_leader regulon
Species: Streptococcus uberis 0140J
Database: RegPrecise 3
Biological process: Ribosome biogenesis
Regulator family: RF00559
Regulog: L21_leader - Streptococcaceae
Regulator type: RNA regulatory element
Size: 3 genes in 1 operons
Method: comparative genomics reconstruction; positions are relative to the first gene's start codon

Regulated operons:
Operon rplU-ysxB-rpmA
  Element: ATCCTGTGCAACCGC... at -104 (score 49.5)
  rplU (SUB0725): LSU ribosomal protein L21p
  ysxB (SUB0726): hypothetical protein
  rpmA (SUB0727): LSU ribosomal protein L27p
